Possible Homo sapiens genes, matched automatically to the figure's text: C1R, FGFR3, TNF, C1QB, C1QC, C1QA, C1S

Caption: A sympathetic pathway in the inhibition of systemic inflammation. C1 neurons residing in the medulla oblongata have been implicated as another coordination center that initiates descending signals to reduce immune activation. It is important to note that the immunomodulatory circuitry of this motor pathway does not require the vagus nerve. NE, norepinephrine; TNFα, tumor necrosis factor-α; β2AR, β2-adrenergic receptor; α7R, α7-receptor.
Paper: Neuroimmune Communication in Health and Disease. Colin Reardon, et al. Physiol Rev. 2018 Oct 1;98(4):2287-2316. PMC6170975, FIGURE 4
Pathway figure: A sympathetic pathway in the inhibition of systemic inflammation
